Cycloheximide (part 2 of 2)
Mus musculus, Comparative Toxicogenomics Database, MeSH D003513

- Cycloheximide inhibits the reaction [Lead results in increased expression of NQO1 mRNA] (PMID 16243960)
- Cycloheximide inhibits the reaction [Mercury results in increased expression of NQO1 mRNA] (PMID 16243960)
- Cycloheximide inhibits the reaction [Tetrachlorodibenzodioxin results in increased expression of NQO1 mRNA] (PMID 14510636, 16243960, 18474416)
- Cycloheximide promotes the reaction [Chromium results in increased expression of NQO1 mRNA] (PMID 18474416)
- Cycloheximide promotes the reaction [Copper results in decreased expression of NQO1 mRNA] (PMID 16243960)
- Cycloheximide inhibits the reaction [Bucladesine results in decreased expression of NR0B1 mRNA] (PMID 18787026)
- Cycloheximide inhibits the reaction [Tetradecanoylphorbol Acetate results in decreased expression of NR0B1 mRNA] (PMID 18787026)
- Cycloheximide inhibits the reaction [Dexamethasone affects the localization of NR3C1 protein] (PMID 21569845)
- Cycloheximide inhibits the reaction [Dexamethasone binds to NR3C1 protein] (PMID 21569845)
- Cycloheximide inhibits the reaction [Dexamethasone results in increased degradation of NR3C1 protein] (PMID 21569845)
- Cycloheximide inhibits the reaction [Dexamethasone results in decreased expression of PCK1 mRNA] (PMID 9518257)
- Cycloheximide inhibits the reaction [Dexamethasone inhibits the reaction [Zymosan results in increased activity of PLA2G4A protein]] (PMID 10874129)
- Cycloheximide inhibits the reaction [Rosiglitazone results in increased expression of PNPLA2 protein] (PMID 18643838)
- Cycloheximide inhibits the reaction [Zinc Sulfate results in increased expression of RGN mRNA] (PMID 18327666)
- Cycloheximide inhibits the reaction [cytotoxic necrotizing factor type 1 results in increased expression of RHOB protein] (PMID 23732113)
- Cycloheximide inhibits the reaction [Thapsigargin affects the localization of RICTOR mRNA] (PMID 29576526)
- Cycloheximide inhibits the reaction [Progesterone results in increased expression of RRM2 mRNA] (PMID 22403396)
- Cycloheximide inhibits the reaction [Cryptoxanthins results in increased expression of RUNX2 mRNA] (PMID 15962303)
- Cycloheximide inhibits the reaction [Zinc Sulfate results in increased expression of RUNX2 mRNA] (PMID 18327666)
- Cycloheximide inhibits the reaction [Clofibrate results in increased expression of SCD1 mRNA] (PMID 8790349)
- Cycloheximide promotes the reaction [Tetrachlorodibenzodioxin results in increased expression of SERPINE1 mRNA] (PMID 12111005)
- benzyloxycarbonylleucyl-leucyl-leucine aldehyde inhibits the reaction [Cycloheximide results in decreased expression of SESN2 protein] (PMID 25637945)
- Cycloheximide inhibits the reaction [Lipopolysaccharides results in increased expression of SESN2 protein] (PMID 25637945)
- Cycloheximide inhibits the reaction [Zinc deficiency results in increased expression of SLC39A4 mRNA] (PMID 18020946)
- Cycloheximide inhibits the reaction [Zinc results in decreased expression of SLC39A4 mRNA] (PMID 18020946)
- Cycloheximide promotes the reaction [Tetrachlorodibenzodioxin results in increased expression of SOCS2 mRNA] (PMID 15371557)
- Dactinomycin inhibits the reaction [Cycloheximide results in increased expression of SOCS3 mRNA] (PMID 23237828)
- U 0126 inhibits the reaction [Cycloheximide results in increased expression of SOCS3 mRNA] (PMID 23237828)
- Cycloheximide inhibits the reaction [polysaccharide-K results in increased expression of SOD2] (PMID 11154046)
- [TNF co-treated with Cycloheximide] results in increased cleavage of SPTAN1 protein (PMID 18182247)
- VASP mutant form promotes the reaction [[TNF co-treated with Cycloheximide] results in increased cleavage of SPTAN1 protein] (PMID 18182247)
- Pertussis Toxin inhibits the reaction [TAS2R105 protein affects the reaction [Cycloheximide results in decreased abundance of Cyclic AMP]] (PMID 15087236)
- TAS2R105 protein affects the reaction [Cycloheximide results in decreased abundance of Cyclic AMP] (PMID 15087236)
- Cycloheximide inhibits the reaction [Testosterone results in decreased expression of THBS1 mRNA] (PMID 16723184)
- Cycloheximide promotes the reaction [Tetrachlorodibenzodioxin results in increased expression of TIPARP mRNA] (PMID 12147270)
- Cycloheximide inhibits the reaction [lipopolysaccharide, Escherichia coli O111 B4 results in increased secretion of TNF protein] (PMID 22319556)
- Cycloheximide inhibits the reaction [Poly I-C results in increased secretion of TNF protein] (PMID 22319556)
- Cycloheximide promotes the reaction [Lipopolysaccharides results in increased expression of TNF mRNA] (PMID 12185005)
- Cycloheximide inhibits the reaction [Zinc Sulfate results in increased expression of TNFSF11 mRNA] (PMID 18327666)
- Cycloheximide inhibits the reaction [Cyclosporine results in increased expression of TRP53 protein] (PMID 10760090)
- [resorcinol co-treated with Cycloheximide] results in increased expression of TYR protein (PMID 29621941)
- SB 203580 inhibits the reaction [[resorcinol co-treated with Cycloheximide] results in increased expression of TYR protein] (PMID 29621941)
- Cycloheximide inhibits the reaction [Lipopolysaccharides results in increased expression of VCAM1 protein] (PMID 12892526)
- [Cycloheximide co-treated with Norepinephrine] results in increased expression of VEGFA mRNA (PMID 10788502)
- Cycloheximide inhibits the reaction [Thapsigargin affects the localization of XIAP mRNA] (PMID 29576526)

Effects on cell and tissue processes:
- Resveratrol promotes the reaction [[TNF protein co-treated with Cycloheximide] results in decreased aerobic respiration], in Intestinal Mucosa, Cell Line (PMID 26187750)
- sodium boranocarbonate inhibits the reaction [[TNF protein co-treated with Cycloheximide] promotes the reaction [Carbonyl Cyanide m-Chlorophenyl Hydrazone results in increased aerobic respiration]], in Intestinal Mucosa, Cell Line (PMID 26187750)
- sodium boranocarbonate promotes the reaction [[TNF protein co-treated with Cycloheximide] results in decreased aerobic respiration], in Intestinal Mucosa, Cell Line (PMID 26187750)
- [TNF protein co-treated with Cycloheximide] promotes the reaction [Carbonyl Cyanide m-Chlorophenyl Hydrazone results in increased aerobic respiration], in Intestinal Mucosa, Cell Line (PMID 26187750)
- [TNF protein co-treated with Cycloheximide] results in decreased aerobic respiration, in Intestinal Mucosa, Cell Line (PMID 26187750)
- Cycloheximide inhibits the reaction [Azacitidine results in increased apoptotic DNA fragmentation], in Thymocytes, Cells, Cultured (PMID 7686540)
- Cycloheximide inhibits the reaction [Cytarabine results in increased apoptotic DNA fragmentation], in Thymocytes, Cells, Cultured (PMID 7686540)
- Cycloheximide results in increased apoptotic DNA fragmentation, in Macrophages (PMID 1696946)
- Cycloheximide results in increased apoptotic DNA fragmentation, in T-Lymphocytes (PMID 1696946)
- Bucladesine promotes the reaction [Cycloheximide results in increased apoptotic process], in Myeloid Cells, Cell Line, Tumor (PMID 7517174)
- Cycloheximide inhibits the reaction [Azacitidine results in increased apoptotic process], in Thymocytes, Cells, Cultured (PMID 1282508, 7686540)
- Cycloheximide inhibits the reaction [Ceramides results in increased apoptotic process], in Neuroglia, Cell Line, Tumor (PMID 10203695)
- Cycloheximide inhibits the reaction [Cocaine results in increased apoptotic process], in Neurons, Cells, Cultured (PMID 9166738)
- Cycloheximide inhibits the reaction [Cyclosporine results in increased apoptotic process], in Endothelial Cells, Cell Line (PMID 10760090)
- Cycloheximide inhibits the reaction [Cytarabine results in increased apoptotic process], in Thymocytes, Cells, Cultured (PMID 1282508)
- Cycloheximide inhibits the reaction [Dexamethasone results in increased apoptotic process], in Hematopoietic Stem Cells (PMID 7969078)
- Cycloheximide inhibits the reaction [Dexamethasone results in increased apoptotic process], in Thymus Gland, Hematopoietic Stem Cells (PMID 21569845)
- Cycloheximide inhibits the reaction [Dexamethasone results in increased apoptotic process], in Thymus Gland, T-Lymphocytes, Cells, Cultured (PMID 8376790)
- Cycloheximide promotes the reaction [Cytarabine results in increased apoptotic process], in Thymocytes, Cells, Cultured (PMID 7686540)
- Cycloheximide promotes the reaction [Dexamethasone results in increased apoptotic process], in Killer Cells, Natural, Cells, Cultured (PMID 8132215)
- Cycloheximide promotes the reaction [Dexamethasone results in increased apoptotic process], in T-Lymphocytes, Cytotoxic, Cells, Cultured (PMID 8132215)
- Cycloheximide promotes the reaction [Dexamethasone results in increased apoptotic process], in Spleen, T-Lymphocytes, Cells, Cultured (PMID 8376790)
- Cycloheximide promotes the reaction [FASL protein results in increased apoptotic process], in Neuroglia, Cell Line, Tumor (PMID 10203695)
- Cycloheximide results in decreased apoptotic process, in Cerebellum (PMID 1349631)
- Cycloheximide results in increased apoptotic process, in Cell Line, Tumor (PMID 8485807)
- Cycloheximide results in increased apoptotic process, in Osteoclasts (PMID 14502240)
- Cycloheximide results in increased apoptotic process, in Myeloid Cells, Cell Line, Tumor (PMID 7517174)
- Cycloheximide results in increased apoptotic process, in Lung, Fibroblasts, Cells, Cultured (PMID 19151764)
- Dexamethasone inhibits the reaction [Bucladesine promotes the reaction [Cycloheximide results in increased apoptotic process]], in Myeloid Cells, Cell Line, Tumor (PMID 7517174)
- Dexamethasone inhibits the reaction [IL6 protein promotes the reaction [Cycloheximide results in increased apoptotic process]], in Myeloid Cells, Cell Line, Tumor (PMID 7517174)
- IL6 protein promotes the reaction [Cycloheximide results in increased apoptotic process], in Myeloid Cells, Cell Line, Tumor (PMID 7517174)
- PTEN protein modified form promotes the reaction [[TNF protein co-treated with Cycloheximide] results in increased apoptotic process], in Brain, Cell Line, Tumor (PMID 16807353)
- PTEN protein promotes the reaction [[TNF protein co-treated with Cycloheximide] results in increased apoptotic process], in Brain, Cell Line, Tumor (PMID 16807353)
- Sirolimus inhibits the reaction [Cycloheximide results in increased apoptotic process], in Lung, Fibroblasts, Cells, Cultured (PMID 19151764)
- STAT3 protein modified form affects the reaction [[TNF protein co-treated with Cycloheximide] results in increased apoptotic process], in Fibroblasts, Cell Line (PMID 24657799)
- STAT3 protein promotes the reaction [[TNF protein co-treated with Cycloheximide] results in increased apoptotic process], in Fibroblasts, Cell Line (PMID 24657799)
- [TNF protein co-treated with Cycloheximide] results in increased apoptotic process, in Fibroblasts, Cell Line (PMID 24657799)
- [TNF protein co-treated with Cycloheximide] results in increased apoptotic process, in Brain, Cell Line, Tumor (PMID 16807353)
- Cycloheximide affects the reaction [Estradiol results in increased cell cycle], in Uterus, Cells (PMID 9094091)
- Cycloheximide inhibits the reaction [1-Methyl-4-phenylpyridinium results in increased cell death], in Embryonic Structures, Mesencephalon, Neurons, Hybridomas (PMID 10486196)
- Cycloheximide inhibits the reaction [Mercuric Chloride results in increased cell death], in Cells, Cultured (PMID 7867088)
- Cycloheximide results in decreased cell death, in Embryonic Structures, Cells, Cultured (PMID 2153551)
- Cycloheximide results in increased cell death, in Liver, Endothelial Cells, Cells, Cultured (PMID 19932975)
- BCL2 protein inhibits the reaction [[Cycloheximide co-treated with TNFSF10 protein] results in increased cellular response to DNA damage stimulus], in Brain, Astrocytes, Cell Line, Tumor (PMID 22343715)
- Cycloheximide results in decreased cellular response to UV-C, in NIH 3T3 Cells (PMID 25409157)
- [Cycloheximide results in decreased cellular response to UV-C] which results in increased stress granule disassembly, in NIH 3T3 Cells (PMID 25409157)
- Cycloheximide inhibits the reaction [INS protein results in increased establishment of protein localization to plasma membrane], in 3T3-L1 Cells (PMID 30591588)
- Cycloheximide inhibits the reaction [[INS protein results in increased establishment of protein localization to plasma membrane] which affects the localization of SLC2A4 protein], in 3T3-L1 Cells (PMID 30591588)
- [Cycloheximide results in decreased expression of HIF1A] which affects negative regulation of glucose import, in Lung, Cell Line, Tumor (PMID 24221993)
- Cycloheximide inhibits the reaction [AICDA protein results in increased nucleic acid phosphodiester bond hydrolysis], in Cells, Cultured (PMID 15317942)
- Resveratrol inhibits the reaction [[TNF protein co-treated with Cycloheximide] results in increased positive regulation of cell death], in Intestinal Mucosa, Cell Line (PMID 26187750)
- sodium boranocarbonate inhibits the reaction [[TNF protein co-treated with Cycloheximide] results in increased positive regulation of cell death], in Intestinal Mucosa, Cell Line (PMID 26187750)
- [TNF protein co-treated with Cycloheximide] results in increased positive regulation of cell death, in Intestinal Mucosa, Cell Line (PMID 26187750)
- Cycloheximide results in decreased positive regulation of cell population proliferation, in Hepatocytes, Cells, Cultured (PMID 17966066)
- Resveratrol inhibits the reaction [[TNF protein co-treated with Cycloheximide] results in increased positive regulation of cellular respiration], in Intestinal Mucosa, Cell Line, Mitochondria (PMID 26187750)
- sodium boranocarbonate inhibits the reaction [[TNF protein co-treated with Cycloheximide] results in decreased positive regulation of cellular respiration], in Intestinal Mucosa, Cell Line, Mitochondria (PMID 26187750)
- [TNF protein co-treated with Cycloheximide] results in decreased positive regulation of cellular respiration, in Intestinal Mucosa, Cell Line, Mitochondria (PMID 26187750)
- Cycloheximide results in increased positive regulation of cytosolic calcium ion concentration, in Enteroendocrine Cells, Cell Line, Tumor (PMID 29347925)
- sodium boranocarbonate inhibits the reaction [[TNF protein co-treated with Cycloheximide] results in decreased positive regulation of mitochondrial membrane potential], in Intestinal Mucosa, Cell Line, Mitochondria (PMID 26187750)
- [TNF protein co-treated with Cycloheximide] results in decreased positive regulation of mitochondrial membrane potential, in Intestinal Mucosa, Cell Line, Mitochondria (PMID 26187750)
- Resveratrol inhibits the reaction [[TNF protein co-treated with Cycloheximide] results in increased positive regulation of reactive oxygen species biosynthetic process], in Intestinal Mucosa, Cell Line (PMID 26187750)
- Resveratrol inhibits the reaction [[TNF protein co-treated with Cycloheximide] results in increased positive regulation of reactive oxygen species biosynthetic process], in Intestinal Mucosa, Cell Line, Mitochondria (PMID 26187750)
- sodium boranocarbonate inhibits the reaction [[TNF protein co-treated with Cycloheximide] results in increased positive regulation of reactive oxygen species biosynthetic process], in Intestinal Mucosa, Cell Line (PMID 26187750)
- [TNF protein co-treated with Cycloheximide] results in increased positive regulation of reactive oxygen species biosynthetic process, in Intestinal Mucosa, Cell Line (PMID 26187750)
- [TNF protein co-treated with Cycloheximide] results in increased positive regulation of reactive oxygen species biosynthetic process, in Intestinal Mucosa, Cell Line, Mitochondria (PMID 26187750)
- Cycloheximide results in increased positive regulation of sensory perception of bitter taste (PMID 29347925)
- Cycloheximide inhibits the reaction [sodium arsenite results in increased positive regulation of stress granule assembly], in Myoblasts, Cell Line (PMID 27030674)
- Cycloheximide inhibits the reaction [[sodium arsenite results in increased positive regulation of stress granule assembly] which affects the localization of STAU1 protein], in Myoblasts, Cell Line (PMID 27030674)
- Cycloheximide inhibits the reaction [[sodium arsenite results in increased positive regulation of stress granule assembly] which affects the localization of TIA1 protein], in Myoblasts, Cell Line (PMID 27030674)
- Resveratrol inhibits the reaction [[TNF protein co-treated with Cycloheximide] results in decreased positive regulation of superoxide anion generation], in Intestinal Mucosa, Cell Line, Mitochondria (PMID 26187750)
- [TNF protein co-treated with Cycloheximide] results in increased positive regulation of superoxide anion generation, in Intestinal Mucosa, Cell Line, Mitochondria (PMID 26187750)
- Cycloheximide results in decreased retinoic acid receptor signaling pathway, in Embryo, Mammalian, Mesoderm, Multipotent Stem Cells (PMID 31652400)
- Cycloheximide results in decreased smoothened signaling pathway, in 3T3 Cells (PMID 31652400)
- Cycloheximide inhibits the reaction [Thapsigargin affects stress granule assembly], in NIH 3T3 Cells (PMID 29576526)
- Cycloheximide inhibits the reaction [[Thapsigargin affects the localization of AGO3 mRNA] which affects stress granule assembly], in NIH 3T3 Cells (PMID 29576526)
- Cycloheximide inhibits the reaction [[Thapsigargin affects the localization of BRCA1 mRNA] which affects stress granule assembly], in NIH 3T3 Cells (PMID 29576526)
- Cycloheximide inhibits the reaction [[Thapsigargin affects the localization of CREB1 mRNA] which affects stress granule assembly], in NIH 3T3 Cells (PMID 29576526)
- Cycloheximide inhibits the reaction [[Thapsigargin affects the localization of RICTOR mRNA] which affects stress granule assembly], in NIH 3T3 Cells (PMID 29576526)
- Cycloheximide inhibits the reaction [[Thapsigargin affects the localization of XIAP mRNA] which affects stress granule assembly], in NIH 3T3 Cells (PMID 29576526)
